# GART
Organism: Homo sapiens

Complexes listed under this subunit:
- GART x3 [PDB; PDB:1rbq, PDB:1mej, PDB:1rc0, PDB:2v9y, PDB:2qk4, PDB:1men, PDB:1rbz, PDB:1rc1]